Organism: Homo sapiens
Source: Matrisome, subsubclass

Members (16):
1. A2A2N0, C9J0E4, CST1, CST11, CST2, CST3, CST4, CST5, CST6, CST7, CST8, CST9, CST9L, CSTA, CSTB, CSTL1

Category: Cystatin